Candidate Homo sapiens genes, from OCR of the figure and alias matching: SHH, SUFU, SMO, HHAT, GLI1, PTCH1, MYC, NANOG, SOX2

Caption: Hedgehog signalling pathway. Figure replicated from [55] under Creative Commons license, provided at https://creativecommons.org/licenses/by/4.0/ (accessed on 29 January 2023). Changes have been made to the figure legend and the figure has been modified.
Paper: Cancer Stem Cells in Pancreatic Ductal Adenocarcinoma. Roman Bubin, et al. Int J Mol Sci. 2023 Apr;24(8). PMC10138709, F2
Pathway figure: Hedgehog signalling pathway
